Causal activity model. Organism: Mus musculus.

1. activity of Ccdc88c [PMID 33929515]
   occurs in: multiciliated epithelial cell [PMID 33929515]
   is causally upstream of or within Wnt signaling pathway, planar cell polarity pathway [PMID 33929515]
2. activity of Ccdc88c [PMID 33929515]
   occurs in: multiciliated epithelial cell [PMID 33929515]
   is causally upstream of or within respiratory basal cell differentiation [PMID 33929515]
3. activity of Ccdc88c [PMID 33929515]
   occurs in: multiciliated epithelial cell [PMID 33929515]
   is causally upstream of or within cilium organization [PMID 33929515]
4. activity of Ccdc88c [PMID 33929515]
   occurs in: multiciliated epithelial cell [PMID 33929515]
   is causally upstream of or within mucociliary clearance [PMID 33929515]
5. activity of Vangl1 [PMID 33929515]
   occurs in: multiciliated epithelial cell [PMID 33929515]
   is causally upstream of or within mucociliary clearance [PMID 33929515]
6. activity of Ccdc88c [PMID 33929515]
   is causally upstream of or within microtubule bundle formation [PMID 33929515]
7. activity of Ccdc88c [PMID 33929515]
   occurs in: apical junction complex [PMID 33929515]
8. microtubule binding, enabled by Ccdc88c [PMID 33929515]
   occurs in: apical junction complex [PMID 33929515]
9. activity of Ccdc88c [PMID 33929515]
   is causally upstream of or within negative regulation of microtubule depolymerization [PMID 33929515]
10. activity of Ccdc88c [PMID 33929515]
   is causally upstream of or within cilium movement [PMID 33929515]
11. protein dimerization activity, enabled by Ccdc88c [PMID 33929515]

Gene products: Ccdc88c, Vangl1

Model: Ccdc88c, Vangl1 mouse PMID:33929515